Regulog: BglR - Thermotogales
Species: Thermotogales
Database: RegPrecise 3
Biological process: Beta-glucosides utilization
Effector: Cellobiose
Regulator family: ROK
Regulator type: Transcription factor
Regulation mode: repressor
Genomes: Thermotoga sp. RQ2 (9 genes); Thermotoga maritima MSB8 (9 genes); Thermotoga neapolitana DSM 4359 (12 genes); Thermotoga petrophila RKU-1 (9 genes); Thermotoga lettingae TMO (3 genes); Thermotoga naphthophila RKU-10 (9 genes)
Most common sites: AATTTCTTTCTGAGGAAGATAGA, AATTCCTTTCTGAGGAAGATAAT, AATtTCTTTCTGAGgAAGATAga, AAAATCTTTTTTAGAAAGATATT, TAAATCTTTTTCAGAAAGATAAA

Regulated gene orthologs, most conserved first:
- bglR (Cellobiose-responsive regulator of beta-glucosides utilization, ROK family): 6 of 6 genomes (TRQ2_0913, TM0032, CTN_0663, Tpet_0891, Tlet_1037, Tnap_0663)
- bglB (Beta-glucosidase (EC 3.2.1.21)): 6 of 6 genomes (TRQ2_0920, TM0025, CTN_0670, Tpet_0898, Tlet_1036, Tnap_0656)
- bglE (Beta-glucoside ABC transport system, sugar-binding protein): 5 of 6 genomes (TRQ2_0914, TM0031, CTN_0664, Tpet_0892, Tnap_0662)
- bglF (Beta-glucoside ABC transport system, permease protein 1): 5 of 6 genomes (TRQ2_0915, TM0030, CTN_0665, Tpet_0893, Tnap_0661)
- bglG (Beta-glucoside ABC transport system, permease protein 2): 5 of 6 genomes (TRQ2_0916, TM0029, CTN_0666, Tpet_0894, Tnap_0660)
- bglK (Beta-glucoside ABC transport system, ATP-binding protein 1): 5 of 6 genomes (TRQ2_0917, TM0028, CTN_0667, Tpet_0895, Tnap_0659)
- bglL (Beta-glucoside ABC transport system, ATP-binding protein 2): 5 of 6 genomes (TRQ2_0918, TM0027, CTN_0668, Tpet_0896, Tnap_0658)
- TM0026 (Hypothetical protein TM0026, BglR regulon): 5 of 6 genomes (TRQ2_0919, TM0026, CTN_0669, Tpet_0897, Tnap_0657)
- lamA (Laminarinase (EC 3.2.1.39)): 5 of 6 genomes (TRQ2_0921, TM0024, CTN_0671, Tpet_0899, Tnap_0655)
- bglX (Predicted beta-glucoside-regulated ABC transport system, sugar binding component, COG1653): 2 of 6 genomes (CTN_0660, Tlet_1038)
- bglY (Predicted beta-glucoside-regulated ABC transport system, permease component 1, COG1175): 1 of 6 genomes (CTN_0661)
- bglZ (Predicted beta-glucoside-regulated ABC transport system, permease component 2, COG0395): 1 of 6 genomes (CTN_0662)
